A mathematical model


Rules and equations
- d(V_cell)/dt = dVdt
- d(m)/dt = alpha_m * (1 - m) - beta_m * m
- d(h)/dt = alpha_h * (1 - h) - beta_h * h
- d(j)/dt = alpha_j * (1 - j) - beta_j * j
- d(d)/dt = alpha_d * (1 - d) - beta_d * d
- d(f)/dt = alpha_f * (1 - f) - beta_f * f
- d(r)/dt = alpha_r * (1 - r) - beta_r * r
- d(t)/dt = alpha_t * (1 - t) - beta_t * t
- d(Xs)/dt = alpha_Xs * (1 - Xs) - beta_Xs * Xs
- d(Xr)/dt = alpha_Xr * (1 - Xr) - beta_Xr * Xr
- d(APtrack)/dt = {100 * (1 - APtrack) - 0.5 * APtrack if dVdt > 150; otherwise (-0.5) * APtrack}
- d(APtrack2)/dt = {100 * (1 - APtrack2) - 0.5 * APtrack2 if APtrack < 0.2 and APtrack > 0.18; otherwise (-0.5) * APtrack2}
- d(APtrack3)/dt = {100 * (1 - APtrack3) - 0.5 * APtrack3 if APtrack < 0.2 and APtrack > 0.18; otherwise (-0.01) * APtrack3}
- d(Cainfluxtrack)/dt = {(-Cm) * (i_Ca - i_NaCa + i_b_Ca) / (2 * V_myo * F) if APtrack > 0.2; 0 if APtrack2 > 0.01 and APtrack <= 0.2; otherwise (-0.5) * Cainfluxtrack}
- d(OVRLDtrack)/dt = {0 * 50 * (1 - OVRLDtrack) if 1 / (1 + K_mCSQN / Ca_JSR) > CSQNthresh and OVRLDtrack3 < 0.37 and APtrack3 < 0.37; otherwise (-0) * 0.5 * OVRLDtrack}
- d(OVRLDtrack2)/dt = {0 * 50 * (1 - OVRLDtrack2) if OVRLDtrack > Logicthresh and OVRLDtrack2 < Logicthresh; otherwise (-0) * 0.5 * OVRLDtrack2}
- d(OVRLDtrack3)/dt = {0 * 50 * (1 - OVRLDtrack3) if OVRLDtrack > Logicthresh and OVRLDtrack3 < Logicthresh; otherwise (-0) * 0.01 * OVRLDtrack3}
- d(Nai)/dt = (-1) * Cm * (i_Na + i_b_Na + i_NaCa * 3 + i_NaK * 3) / (V_myo * F)
- d(Ki)/dt = (-1) * Cm * (i_to + i_Kr + i_K1 + i_Stim + i_Ks - 2 * i_NaK) / (V_myo * F)
- d(Cai_Ionic_concentrations)/dt = Cai_bufc * ((-Cm) * (i_Ca - 2 * i_NaCa + i_b_Ca) / (2 * V_myo * F) + i_rel * V_JSR / V_myo + (i_leak - i_up) * V_NSR / V_myo)
- d(Ca_JSR)/dt = Ca_JSR_bufc * (i_tr - i_rel)
- d(Ca_NSR)/dt = (-1) * (i_leak + V_JSR / V_NSR * i_tr - i_up)
- FonRT = F / (R * T)
- past = floor(time / stim_period) * stim_period
- i_Stim = {stim_amplitude if time - past >= stim_offset and time - past <= stim_offset + stim_duration; otherwise 0}
- I_tot = i_Na + i_Ca + i_to + i_Kr + i_Ks + i_K1 + i_NaCa + i_NaK + i_b_Na + i_b_Ca + i_Stim
- dVdt = {(V_hold - V_cell) / 1 if V_clamp = 1 and (time <= 500 or time > 800); (V_step - V_cell) / 1 if V_clamp = 1 and time > 500 and time <= 800; otherwise (-1) * I_tot}
- i_Na = g_Na * m^3 * h * j * (V_cell - E_Na)
- E_Na = ln(Nao / Nai) / FonRT
- alpha_m = {0.32 * (V_INa_m_gate + 47.13) / (1 - exp((-0.1) * (V_INa_m_gate + 47.13))) if abs(V_INa_m_gate + 47.13) > 0.001; otherwise 3.2}
- beta_m = 0.08 * exp((-V_INa_m_gate) / 11)
- alpha_h = {0.135 * exp((80 + V_INa_h_gate) / (-6.8)) if V_INa_h_gate + 40 < 0; otherwise 0}
- beta_h = {3.56 * exp(0.079 * V_INa_h_gate) + 310000 * exp(0.35 * V_INa_h_gate) if 40 + V_INa_h_gate < 0; otherwise 1 / (0.13 * (1 + exp((-(V_INa_h_gate + 10.66)) / 11.1)))}
- alpha_j = {((-127140) * exp(0.244 * V_INa_j_gate) - 3.474e-05 * exp((-0.04391) * V_INa_j_gate)) * (V_INa_j_gate + 37.78) / (1 + exp(0.311 * (V_INa_j_gate + 79.23))) if 40 + V_INa_j_gate < 0; otherwise 0}
- beta_j = {0.1212 * exp((-0.01052) * V_INa_j_gate) / (1 + exp((-0.1378) * (V_INa_j_gate + 40.14))) if 40 + V_INa_j_gate < 0; otherwise 0.3 * exp((-2.535e-07) * V_INa_j_gate) / (1 + exp((-0.1) * (V_INa_j_gate + 32)))}
- i_Ca = g_Ca_max * d * f * f_Ca * (V_cell - E_Ca)
- E_Ca = ln(Cao / Cai_Ionic_concentrations) / (2 * FonRT)
- alpha_d = 14.9859 / (16.6813 * sqrt(2 * pi)) * exp((-((V_ICa_d_gate - 22.36) / 16.6813)^2) / 2)
- beta_d = 0.1471 - 5.3 / (14.93 * sqrt(2 * pi)) * exp((-((V_ICa_d_gate - 6.2744) / 14.93)^2) / 2)
- alpha_f = 0.006872 / (1 + exp((V_ICa_f_gate - 6.1546) / 6.1223))
- beta_f = (0.0687 * exp((-0.1081) * (V_ICa_f_gate + 9.8255)) + 0.0112) / (1 + exp((-0.2779) * (V_ICa_f_gate + 9.8255))) + 0.0005474
- f_Ca = Km_Ca / (Km_Ca + Cai_ICa_f_Ca_gate)
- g_to_max = {0.3 if failing = 0; otherwise 0.191}
- i_to = g_to_max * r * t * (V_cell - E_to)
- E_to = ln((0.043 * Nao + Ko) / (0.043 * Nai + Ki)) / FonRT
- alpha_r = 0.5266 * exp((-0.0166) * (V_Ito_r_gate - 42.2912)) / (1 + exp((-0.0943) * (V_Ito_r_gate - 42.2912)))
- beta_r = (5.186e-05 * V_Ito_r_gate + 0.5149 * exp((-0.1344) * (V_Ito_r_gate - 5.0027))) / (1 + exp((-0.1348) * (V_Ito_r_gate - 5.186e-05)))
- alpha_t = (5.612e-05 * V_Ito_t_gate + 0.0721 * exp((-0.173) * (V_Ito_t_gate + 34.2531))) / (1 + exp((-0.1732) * (V_Ito_t_gate + 34.2531)))
- beta_t = (0.0001215 * V_Ito_t_gate + 0.0767 * exp((-1.66e-09) * (V_Ito_t_gate + 34.0235))) / (1 + exp((-0.1604) * (V_Ito_t_gate + 34.0235)))
- i_Ks = g_Ks_max * Xs^2 * (V_cell - E_Ks)
- E_Ks = ln((0.01833 * Nao + Ko) / (0.01833 * Nai + Ki)) / FonRT
- alpha_Xs = 0.003013 / (1 + exp((7.4454 - (V_IKs_Xs_gate + 10)) / 14.3171))
- beta_Xs = 0.00587 / (1 + exp((5.95 + V_IKs_Xs_gate + 10) / 15.82))
- i_Kr = g_Kr_max * Xr * rik * (V_cell - E_K)
- E_K = ln(Ko / Ki) / FonRT
- rik = 1 / (1 + exp((V_cell + 26) / 23))
- alpha_Xr = 0.005 * exp(0.0005266 * (V_IKr_Xr_gate + 4.067)) / (1 + exp((-0.1262) * (V_IKr_Xr_gate + 4.067)))
- beta_Xr = 0.016 * exp(0.0016 * (V_IKr_Xr_gate + 65.66)) / (1 + exp(0.0783 * (V_IKr_Xr_gate + 65.66)))
- g_K1_max = {2.5 if failing = 0; otherwise 2}
- i_K1 = g_K1_max * K1_infinity * (V_cell - E_K1)
- E_K1 = ln(Ko / Ki) / FonRT
- K1_infinity = alpha_K1 / (alpha_K1 + beta_K1)
- alpha_K1 = 0.1 / (1 + exp(0.06 * (V_IK1_K1_gate - (E_K1 + 200))))
- beta_K1 = (3 * exp(0.0002 * (V_IK1_K1_gate + 100 + -E_K1)) + 1 * exp(0.1 * (V_IK1_K1_gate - (10 + E_K1)))) / (1 + exp((-0.5) * (V_IK1_K1_gate - E_K1)))
- g_b_Ca_max = {0.00085 if failing = 0; otherwise 0.0013}
- i_b_Ca = g_b_Ca_max * (V_cell - E_Ca)
- g_b_Na_max = {0.001 if failing = 0; otherwise 0}
- i_b_Na = g_b_Na_max * (V_cell - E_Na)
- I_NaK_max = {1.3 if failing = 0; otherwise 0.75}
- f_NaK = 1 / (1 + 0.1245 * exp((-0.1) * V_cell * FonRT) + 0.0365 * sigma * exp((-V_cell) * FonRT))
- sigma = 1 / 7 * (exp(Nao / 67.3) - 1)
- i_NaK = I_NaK_max * f_NaK * 1 / (1 + (K_mNai / Nai)^1.5) * Ko / (Ko + K_mKo)
- K_NaCa = {1000 if failing = 0; otherwise 1650}
- i_NaCa = K_NaCa * 1 / (K_mNa^3 + Nao^3) * 1 / (K_mCa + Cao) * 1 / (1 + K_sat * exp((eta - 1) * V_cell * FonRT)) * (exp(eta * V_cell * FonRT) * Nai^3 * Cao - exp((eta - 1) * V_cell * FonRT) * Nao^3 * Cai_Ionic_concentrations)
- G_rel = {1 * G_rel_max * (Cainfluxtrack - delta_Ca_ith) / (K_mrel + Cainfluxtrack - delta_Ca_ith) * (1 - APtrack2) * APtrack2 if Cainfluxtrack > delta_Ca_ith; 0 * G_rel_overload * (1 - OVRLDtrack2) * OVRLDtrack2 if Cainfluxtrack <= delta_Ca_ith and OVRLDtrack2 > 0; otherwise 0}
- i_rel = G_rel * (Ca_JSR - Cai_Ionic_concentrations)
- I_up_max = {0.0045 if failing = 0; otherwise 0.0015}
- i_up = I_up_max * Cai_Ionic_concentrations / (Cai_Ionic_concentrations + K_mup)
- K_leak = {0.00026 if failing = 0; otherwise 0.00017}
- i_leak = K_leak * Ca_NSR
- i_tr = 1 * (Ca_NSR - Ca_JSR) / tau_tr
- Cai_bufc = 1 / (1 + buffon * (CMDN_max * K_mCMDN / (K_mCMDN + Cai_Ionic_concentrations)^2 + Tn_max * K_mTn / (K_mTn + Cai_Ionic_concentrations)^2))
- Ca_JSR_bufc = 1 / (1 + CSQN_max * K_mCSQN / (K_mCSQN + Ca_JSR)^2)
- volume = pi * preplength * radius^2
- V_myo = 0.68 * volume
- V_NSR = 0.0552 * volume
- V_JSR = 0.0048 * volume

Parameters
V_cell (V) = -90.7796 mV; R = 8.3143 joule per mole kelvin; T = 310.15 kelvin; F = 96.4867 coulomb per millimole; Cm = 153.4 pF; failing = 0; stim_offset = 0 ms; stim_period = 1000 ms; stim_duration = 3 ms; stim_amplitude = -15 uA per uF; V_clamp = 0; V_hold = -60 mV
V_step = 0 mV; g_Na = 16 mS per uF; m = 0.000585526; V_INa_m_gate (V) mV; time_INa_m_gate (time) ms; h = 0.995866; V_INa_h_gate (V) mV; time_INa_h_gate (time) ms; j = 0.997011; V_INa_j_gate (V) mV; time_INa_j_gate (time) ms; g_Ca_max = 0.064 mS per uF
d = 2.50653e-10; V_ICa_d_gate (V) mV; time_ICa_d_gate (time) ms; f = 0.921304; V_ICa_f_gate (V) mV; time_ICa_f_gate (time) ms; Km_Ca = 0.0006 mM; V_ICa_f_Ca_gate (V) mV; time_ICa_f_Ca_gate (time) ms; Cai_ICa_f_Ca_gate (Cai) mM; r = 1.75032e-05; V_Ito_r_gate (V) mV
time_Ito_r_gate (time) ms; t = 0.999897; V_Ito_t_gate (V) mV; time_Ito_t_gate (time) ms; g_Ks_max = 0.02 mS per uF; Xs = 0.00885658; V_IKs_Xs_gate (V) mV; time_IKs_Xs_gate (time) ms; g_Kr_max = 0.015 mS per uF; Xr = 0.000215523; V_IKr_Xr_gate (V) mV; time_IKr_Xr_gate (time) ms
V_IK1_K1_gate (V) mV; time_IK1_K1_gate (time) ms; K_mNai = 10 mM; K_mKo = 1.5 mM; K_mNa = 87.5 mM; K_mCa = 1.38 mM; K_sat = 0.1; eta = 0.35; G_rel_max = 22 per ms; G_rel_overload = 3 per ms; K_mrel = 0.0008 mM; delta_Ca_ith = 5e-06 mM
APtrack = -1.37216e-136; APtrack2 = -7.58518e-136; APtrack3 = 4.82035e-05; Cainfluxtrack = -7.7112e-138 mM; OVRLDtrack = 1e-06; OVRLDtrack2 = 1e-06; OVRLDtrack3 = 1e-06; CSQNthresh = 0.7 mM; Logicthresh = 0.98; K_mup = 0.00092 mM; tau_tr = 180 ms; K_mTn = 0.0005 mM
K_mCMDN = 0.00238 mM; Tn_max = 0.07 mM; CMDN_max = 0.05 mM; buffon = 1; CSQN_max = 10 mM; K_mCSQN = 0.8 mM; Nai = 10 mM; Nao = 138 mM; Cai_Ionic_concentrations (Cai) = 0.0002 mM; Cao = 2 mM; Ki = 140 mM; Ko = 4 mM
Ca_JSR = 2.5 mM; Ca_NSR = 2.5 mM; preplength = 100 um; radius = 11 um

This is Priebe1998_VentricularArrhythmias (BioModels MODEL8683876463).

Publication: PMID 9633920

This a model from the article:
Simulation study of cellular electric properties in heart failure
Priebe L, Beuckelmann DJ. Circ Res. 1998; 82(11):1206-23 9633920 ,
Abstract:
Patients with severe heart failure are at high risk of sudden cardiac death. In the majority of these patients, sudden cardiac death is thought to be due to ventricular tachyarrhythmias. Alterations of the electric properties of single myocytes in heart failure may favor the occurrence of ventricular arrhythmias in these patients by inducing early or delayed afterdepolarizations. Mathematical models of the cellular action potential and its underlying ionic currents could help to elucidate possible arrhythmogenic mechanisms on a cellular level. In the present study, selected ionic currents based on human data are incorporated into a model of the ventricular action potential for the purpose of studying the cellular electrophysiological consequences of heart failure. Ionic currents that are not yet sufficiently characterized in human ventricular myocytes are adopted from the action potential model developed by Luo and Rudy (LR model). The main results obtained from this model are as follows: The action potential in ventricular myocytes from failing hearts is longer than in nonfailing control hearts. The major underlying mechanisms for this prolongation are the enhanced activity of the Na+-Ca2+ exchanger, the slowed diastolic decay of the [Ca2+]i transient, and the reduction of the inwardly rectifying K+ current and the Na+-K+ pump current in myocytes of failing hearts. Furthermore, the fast and slow components of the delayed rectifier K+ current (I(Kr) and I(Ks), respectively) are of utmost importance in determining repolarization of the human ventricular action potential. In contrast, the influence of the transient outward K+ current on APD is only small in both cell groups. Inhibition of I(Kr) promotes the development of early afterdepolarizations in failing, but not nonfailing, myocytes. Furthermore, spontaneous Ca2+ release from the sarcoplasmic reticulum triggers a premature action potential only in failing myocytes. This model of the ventricular action potential and its alterations in heart failure is intended to serve as a tool for investigating the effects of therapeutic interventions on the electric excitability of the human ventricular myocardium.
This model was taken from the CellML repository and automatically converted to SBML.
The original model was: Priebe, Beuckelmann. (1998) - version02
The original CellML model was created by:
Lloyd, Catherine, May
The University of Auckland
Auckland Bioengineering Institute